resolvin D biosynthesis

Organism: Homo sapiens
Source: HumanCyc 17.1

Steps:
1. oxygen + docosahexaenoate => 17S-H(p)docosahexaenoate (EC 1.13.11; RXN66-510)
   enzyme: 17S-H(p)DHA synthase, encoded by ALOX15; located in plasma membrane; evidence: experimental, PMID 12590139. Note: Mammalian lipoxygenases oxidize fatty acids esterified to cellular membranes. Specifically, they catalyze the insertion of molecular oxygen into arachidonate at carbons 5,12 or 15 and have been designated arachidonate 5-lipoxygenase, arachidonate 12-lipoxygenase and arachidonate 15-lipoxygenase respectively. These enzymes also catalyze the formation of epoxide intermediates which make di- and tri-hydroxy acids such as leukotrienes and lipoxins. Human arachidonate15-lipoxygenase was first purified to homogeneity from eosinophils [PMID 3356688]. Arachidonate 15-lipoxygenase activity is found in many cell types. The biological functions of its metabolites include bronchoconstriction, airways mucus release, leukocyte chemotaxis and inhibition of NK cell activity [PMID 1662607]. It is involved in the modification of LDLs and may contribute to the development of atherosclerosis. It is induced in monocytes by IL-4 and IL-13 [PMID 9224951][PMID 9700053]. The primary structure of the enzyme has 61% sequence homology with human arachidonate 5-lipoxygenase. Both share a cluster of 5 histidine residues which can serve as ligands for enzymatically active iron [PMID 3202857]. Two isoforms of the enzyme arising from posttranslational modification, have been purified from human leukocytes [PMID 1662607].
2. 17S-H(p)docosahexaenoate + H2O => 2 H+ + 4S-Hydroperoxy,17S-H-docosahexaenoate (EC 1.13.11.34; RXN66-512)
   enzyme: 4S-hydroperoxy,17S-H-DHA synthase, encoded by ALOX5; evidence: experimental, PMID 12590139. Note: Mammalian lipoxygenases oxidize fatty acids esterified to cellular membranes. Specifically, they catalyze the insertion of molecular oxygen into arachidonate at carbons 5,12 or 15 and have been designated arachidonate 5-lipoxygenase, arachidonate 12-lipoxygenase and arachidonate 15-lipoxygenase respectively. These enzymes also catalyze the formation of epoxide intermediates which make di- and tri-hydroxy acids such as leukotrienes and lipoxins [PMID 3012557]. Arachidonate 5-lipoxygenase (ALOX5), a non-heme iron dioxygenase catalyzes the first two steps in the synthesis of leukotrienes and is a key regulatory enzyme in this pathway [PMID 3006030]. Depending on cellular activation it may be located in the cytosol or nucleus. The increased Ca2+ concentration of activated cells promotes translocation of ALOX5 to the nuclear membrane [PMID 3118366]. This membrane localization results in binding to 5-lipoxygenase activating protein (FLAP), an integral nuclear membrane protein that acts as a scaffold to tether leukotriene synthetic enzymes in a multi-protein complex [PMID 19075240]. The enzyme is phosphorylated by p38-dependent MAPK2 in an arachidonate dependent manner [PMID 10779545]. ALOX5 is also a key enzyme in biosynthesis of (4Z,7Z,10Z,13Z,16Z,19Z)-docosahexaenoate derived anti-inflammatory compounds [PMID 12391014].
3. 4S-Hydroperoxy,17S-H-docosahexaenoate => 4(5)-epoxy-17S-H-docosahexaenoate + H2O (EC 1.13.11.34; RXN66-513)
   enzyme: (17S)-hydroxydocosahexaenoate 4-lipoxygenase, encoded by ALOX5
4. 4(5)-epoxy-17S-H-docosahexaenoate + H2O + H+ => resolvin D4 (EC 3.3.2; RXN66-519)
   no enzyme is linked to this step in the database
5. 4(5)-epoxy-17S-H-docosahexaenoate + H2O + H+ => resolvin D3 (EC 3.3.2; RXN66-518)
   no enzyme is linked to this step in the database
   follows step 3
6. 17S-H(p)docosahexaenoate + H2O => 7S-Hydroperoxy,17S-H-docosahexaenoate + 2 H+ (EC 1.13.11.34; RXN66-511)
   enzyme: 7S-Hydroperoxy,17S-H-DHA synthase, encoded by ALOX5; evidence: experimental, PMID 12391014. Note: Mammalian lipoxygenases oxidize fatty acids esterified to cellular membranes. Specifically, they catalyze the insertion of molecular oxygen into arachidonate at carbons 5,12 or 15 and have been designated arachidonate 5-lipoxygenase, arachidonate 12-lipoxygenase and arachidonate 15-lipoxygenase respectively. These enzymes also catalyze the formation of epoxide intermediates which make di- and tri-hydroxy acids such as leukotrienes and lipoxins [PMID 3012557]. Arachidonate 5-lipoxygenase (ALOX5), a non-heme iron dioxygenase catalyzes the first two steps in the synthesis of leukotrienes and is a key regulatory enzyme in this pathway [PMID 3006030]. Depending on cellular activation it may be located in the cytosol or nucleus. The increased Ca2+ concentration of activated cells promotes translocation of ALOX5 to the nuclear membrane [PMID 3118366]. This membrane localization results in binding to 5-lipoxygenase activating protein (FLAP), an integral nuclear membrane protein that acts as a scaffold to tether leukotriene synthetic enzymes in a multi-protein complex [PMID 19075240]. The enzyme is phosphorylated by p38-dependent MAPK2 in an arachidonate dependent manner [PMID 10779545]. ALOX5 is also a key enzyme in biosynthesis of (4Z,7Z,10Z,13Z,16Z,19Z)-docosahexaenoate derived anti-inflammatory compounds [PMID 12391014].
   follows step 1
7. 7S-Hydroperoxy,17S-H-docosahexaenoate => H2O + 7(8)-epoxy-17S-H-docosahexaenoate (EC 1.13.11.34; RXN66-514)
   enzyme: (17S)-hydroxydocosahexaenoate 7-lipoxygenase, encoded by ALOX5
8. H2O + H+ + 7(8)-epoxy-17S-H-docosahexaenoate => resolvin D2 (EC 3.3.2; RXN66-516)
   no enzyme is linked to this step in the database
9. H2O + H+ + 7(8)-epoxy-17S-H-docosahexaenoate => resolvin D1 (EC 3.3.2; RXN66-515)
   no enzyme is linked to this step in the database
   follows step 7

Genes (5): ALOX15, ALOX5, ALOX12, EPHX3, GPX4

Identifier: PWY66-397
Pathway class: Specialized Pro-resolving Mediators Biosynthesis
Evidence: experimental
References: PMID 12590139

Summary:
General Background The ω 3 polyunsaturated fatty acids are known to be essential for proper neuronal and immune function. Deficiencies in these important fatty acids are associated with mental dysfunction, cardiovascular disorders, cancer and other diseases. A new class of lipid based anti-inflammatory mediators derived from the ω 3 fatty acids (5Z,8Z,11Z,14Z,17Z)-icosapentaenoate (EPA) and (4Z,7Z,10Z,13Z,16Z,19Z)-docosahexaenoate (DHA) have recently been identified. They have been termed resolvins (resolution phase interaction products) and those derived from DHA are termed the D-series resolvins [PMID 15726828]. These endogenous mediators have a wide distribution in leukocytes, brain and glial cells. About this Pathway This pathway has been elucidated by experiments performed using both human glial cells and leukocytes. The depicted pathway is tentative as the complete stereochemistry has yet to be established. Unesterified DHA is release from phosphatidylethanolamine and converted via a lipoxygenase-type reaction to 17S-hydroperoxy-DHA. Following the insertion of hydroperoxy at either the 4 or 7 position, two intermediates are formed. These are rapidly converted to the 4,5 epoxide and 7,8 epoxide respectively resulting in formation of the17S series resolvins [PMID 12590139]. This pathway expressed in glial cells plays a role in protecting the brain under ischemic conditions like stroke. Ischemia triggers the release of DHA from membrane phospholipids leading to production of the17S series resolvins. This inhibits the infiltration of leukocytes [PMID 15726828]. The 17S series resolvins can also downregulate cytokine expression in glial cells [PMID 12590139]. Aspirin can activate a similar pathway, which involves the 17R-resolvins (see aspirin triggered resolvin D biosynthesis).
